A drug group

## Class
  Gastrointestinal agent
  DG01770  Laxative

The drug group described above: Bulk-forming laxative
KEGG drug group DG01766

## Members
  D05525  Plantago seed (JP17/USP)  <JP>
  D04996  Methylcellulose (JP17/USP/INN)
  D03306  Calcium polycarbophil (USP); Polycarbophil calcium (JAN)  <JP>
  Carmellose
  D07622  Carmellose (JP17/INN); Croscarmellose (INN)
  D01544  Carboxymethylcellulose sodium (USP); Carmellose sodium (JP17)  <JP>
  D03400  Carmellose calcium (JP17); Carboxymethylcellulose calcium (NF)
